MNXR165353: unspecific monooxygenase

Reaction: formaldehyde + kaempferol + an oxidized flavin + H2O = kaempferide + a reduced flavin + O2
Not balanced or not checked.
Compounds:
- formaldehyde (MNXM1364673; chebi:16842), CH2O, charge 0, SMILES [H]C([H])=O
- kaempferol (MNXM1672; chebi:58573), C15H9O6, charge -1, SMILES O=C1C([O-])=C(C2=CC=C(O)C=C2)OC2=C1C(O)=CC(O)=C2
- an oxidized flavin (MNXM729100; chebi:60531), C12H8N4O2*, charge -1, SMILES [*]N1C2=CC(C)=C(C)C=C2N=C2C(=O)[N-]C(=O)N=C21
- H2O (WATER; mnx:WATER), H2O, charge 0, SMILES [H]O[H]
- kaempferide (MNXM4628; chebi:58925), C16H11O6, charge -1, SMILES COC1=CC=C(C2=C([O-])C(=O)C3=C(C=C(O)C=C3O)O2)C=C1
- a reduced flavin (MNXM728238; chebi:62787), C12H11N4O2*, charge 0, SMILES [*]N1C2=CC(C)=C(C)C=C2NC2=C1NC(=O)NC2=O
- O2 (MNXM735438; chebi:15379), O2, charge 0, SMILES O=O
EC numbers: 1.14.14.1 (unspecific monooxygenase)

The same reaction in each source database:
- MetaCyc RXN66-596: kaempferide + a reduced [NADPH-hemoprotein reductase] + dioxygen => kaempferol + an oxidized [NADPH-hemoprotein reductase] + formaldehyde + H2O
